# Ipragliflozin L-proline (JAN)
KEGG drug D10200
Also called: Suglat (TN)

## Properties
  Formula: C21H21FO5S. C5H9NO2
  Exact mass: 519.1727
  Mol weight: 519.58

## Efficacy
  Antidiabetic, SGLT-2 inhibitor

## Targets
  SLC5A2 (SGLT2)

## Metabolism
  Enzyme: UGT2B7

## Class
  Antidiabetic agent
  DG02044  Hypoglycemic agent
  DG01794  SGLT2 inhibitor
  Metabolizing enzyme substrate
  DG02924  UGT substrate
  DG03190  UGT2B7 substrate

## Classification
  Anatomical Therapeutic Chemical (ATC) classification > A ALIMENTARY TRACT AND METABOLISM > A10 DRUGS USED IN DIABETES > A10B BLOOD GLUCOSE LOWERING DRUGS, EXCL. INSULINS > A10BK Sodium-glucose co-transporter 2 (SGLT2) inhibitors > A10BK05 Ipragliflozin
  Therapeutic category of drugs in Japan > 3  Agents affecting metabolism > 39  Other agents affecting metabolism > 396  Antidiabetic agents > 3969  Others
  Drug groups > Antidiabetic agent > DG02044  Hypoglycemic agent > DG01794  SGLT2 inhibitor > DG01248  Ipragliflozin
  Drug groups > Metabolizing enzyme substrate > DG02924  UGT substrate > DG03190  UGT2B7 substrate > DG01248  Ipragliflozin
  Target-based classification of drugs > Transporters > Solute carrier family > SLC5 > SLC5A2 (SGLT2)
  New drug approvals in Japan [br08318.html] > Drugs with new active ingredients
  New drug approvals in the USA, Europe and Japan [br08328.html] > Approval dates by FDA, EMA and PMDA
  Drug metabolizing enzymes and transporters [br08309.html] > Drug metabolizing enzymes

## Comment
  Phlorizin derivative
  Therapeutic category: 3969
  ATC code: A10BK05
  Chemical structure group: DG01248
  Product (DG01248): D10200<JP>
  Product (mixture): D11064<JP>

## Cross-references
  PubChem: 163312233
